Organism: Thermus thermophilus (strain ATCC 27634 / DSM 579 / HB8)

Sub-pathway: isopentenyl diphosphate from 1-deoxy-D-xylulose 5-phosphate
Step 1 of 6: 1-deoxy-D-xylulose 5-phosphate reductoisomerase, gene dxr (TTHA0856), UniProt Q5SJZ6, EC 1.1.1.267
  1-deoxy-D-xylulose 5-phosphate + NADPH + H(+) => 2-C-methyl-D-erythritol 4-phosphate + NADP(+) [RHEA:13717]
  Cofactors: Mg(2+), Mn(2+)
  Function: Catalyzes the NADPH-dependent rearrangement and reduction of 1-deoxy-D-xylulose-5-phosphate (DXP) to 2-C-methyl-D-erythritol 4-phosphate (MEP).
  Evidence for the pathway: by sequence model
Step 2 of 6: 2-C-methyl-D-erythritol 4-phosphate cytidylyltransferase, gene ispD (TTHA0171), UniProt Q5SLX2, EC 2.7.7.60
  2-C-methyl-D-erythritol 4-phosphate + CTP + H(+) = 4-CDP-2-C-methyl-D-erythritol + diphosphate [RHEA:13429]
  Function: Catalyzes the formation of 4-diphosphocytidyl-2-C-methyl-D-erythritol from CTP and 2-C-methyl-D-erythritol 4-phosphate (MEP).
  Evidence for the pathway: by sequence model
Step 3 of 6: 4-diphosphocytidyl-2-C-methyl-D-erythritol kinase, gene ispE (TTHA0170), UniProt P83700, EC 2.7.1.148
  4-CDP-2-C-methyl-D-erythritol + ATP = 4-CDP-2-C-methyl-D-erythritol 2-phosphate + ADP + H(+) [RHEA:18437] PMID:12771135
  Evidence for the pathway: experimental (PMID:12771135)
Step 4 of 6: 2-C-methyl-D-erythritol 2,4-cyclodiphosphate synthase, gene ispF (TTHA1790), UniProt Q8RQP5, EC 4.6.1.12
  4-CDP-2-C-methyl-D-erythritol 2-phosphate = 2-C-methyl-D-erythritol 2,4-cyclic diphosphate + CMP [RHEA:23864] PMID:12499535
  Cofactors: a divalent metal cation
  Evidence for the pathway: by sequence model
Step 5 of 6: 4-hydroxy-3-methylbut-2-en-1-yl diphosphate synthase (flavodoxin), gene ispG (TTHA0305), UniProt Q5SLI8, EC 1.17.7.3
  (2E)-4-hydroxy-3-methylbut-2-enyl diphosphate + oxidized [flavodoxin] + H2O + 2 H(+) = 2-C-methyl-D-erythritol 2,4-cyclic diphosphate + reduced [flavodoxin] [RHEA:43604]
  Cofactors: [4Fe-4S] cluster
  Evidence for the pathway: by sequence model
Step 6 of 6: 4-hydroxy-3-methylbut-2-enyl diphosphate reductase, gene ispH (TTHA0015), UniProt Q5SMC8, EC 1.17.7.4
  isopentenyl diphosphate + 2 oxidized [2Fe-2S]-[ferredoxin] + H2O = (2E)-4-hydroxy-3-methylbut-2-enyl diphosphate + 2 reduced [2Fe-2S]-[ferredoxin] + 2 H(+) [RHEA:24488]
  dimethylallyl diphosphate + 2 oxidized [2Fe-2S]-[ferredoxin] + H2O = (2E)-4-hydroxy-3-methylbut-2-enyl diphosphate + 2 reduced [2Fe-2S]-[ferredoxin] + 2 H(+) [RHEA:24825]
  Cofactors: [4Fe-4S] cluster
  Function: Catalyzes the conversion of 1-hydroxy-2-methyl-2-(E)-butenyl 4-diphosphate (HMBPP) into a mixture of isopentenyl diphosphate (IPP) and dimethylallyl diphosphate (DMAPP). Acts in the terminal step of the DOXP/MEP pathway for isoprenoid precursor biosynthesis.
  Evidence for the pathway: by sequence model

Pathway: isopentenyl diphosphate biosynthesis via DXP pathway (isoprenoid biosynthesis) in Thermus thermophilus (strain ATCC 27634 / DSM 579 / HB8).
